HELZ (helicase with zinc finger)
Signalling relations curated in SPIKE. Organism: Homo sapiens.

- Interacts with: GRB2 (Y2H) [PMID 20936779]